Organism: Escherichia coli K-12 MG1655
Location: Cell inner membrane; Multi-pass membrane protein
General function: Involved in transporter activity
Specific function: Responsible for the uptake of citrate in exchange to the efflux of succinate. Has a relatively broad specificity for C(4)- dicarboxylates and tricarboxylates

Metabolites:
Citric acid; Succinic acid

Gene Ontology:
Component: cell part; membrane
Function: transporter activity
Process: cation transport; establishment of localization; ion transport; monovalent inorganic cation transport; sodium ion transport; transmembrane transport; transport

References:
PMID 9278503, PMID 16738553, PMID 8905232, PMID 9696764

Protein: Citrate carrier (citT, b0612, UniProt P0AE74); also called Citrate transporter, Citrate/succinate antiporter